Spermidine
Ovis aries, Comparative Toxicogenomics Database, MeSH D013095

Effects on cell and tissue processes:
- [bisphenol A results in increased positive regulation of spermidine biosynthetic process] which results in increased abundance of Spermidine, in Trophoblasts, Cell Line (PMID 29635046)
